GUSBP11
Organism: Homo sapiens
Identifier: Q6P575
Protein name: Putative inactive beta-glucuronidase protein GUSBP11

Regulation collected from pathway and interaction resources:
FOXP3 (Forkhead box protein P3) regulates transcription of GUSBP11 [HTRIdb; PMID 20554955]